# MEGF8
Organism: Homo sapiens
Identifier: Q7Z7M0
Protein name: Multiple epidermal growth factor-like domains protein 8

Regulation collected from pathway and interaction resources:
Binding partners, no direction known: ATN1 [HPRD, SPIKE; PMID 16713569]; ATXN7 [InnateDB, Lit-BM-17; PMID 21078624]; GFI1B [HPRD, SPIKE; PMID 16713569, 17145710]

Intercellular roles and location: cell surface, intracellular, ligand, plasma membrane transmembrane, receptor, secreted, transmembrane, transmembrane predicted